Organism: Homo sapiens

Regulation collected from pathway and interaction resources:
- FURIN (Furin) activates [this gene product] [HPRD, Wang; PMID 12058031]

Intercellular roles and location: cell surface, intracellular, plasma membrane transmembrane, transmembrane, transmembrane predicted

Target: NAGPA
Identifier: Q9UK23
Protein name: N-acetylglucosamine-1-phosphodiester alpha-N-acetylglucosaminidase